Fatty Acids, Nonesterified
Mesocricetus auratus, Comparative Toxicogenomics Database, MeSH D005230

Effects on cell and tissue processes:
- [[Coconut Oil co-treated with Cholesterol, Dietary co-treated with Cholic Acid] results in decreased fatty acid homeostasis] which results in increased abundance of Fatty Acids, Nonesterified, in Plasma (PMID 25218494, 26004525)
- [[Coconut Oil co-treated with Cholesterol, Dietary co-treated with Cholic Acid] results in decreased fatty acid homeostasis] which results in increased abundance of Fatty Acids, Nonesterified, in Liver (PMID 25218494)
- [[Coconut Oil co-treated with Cholesterol, Dietary co-treated with Cholic Acid] results in decreased fatty acid homeostasis] which results in increased abundance of Fatty Acids, Nonesterified, in Heart (PMID 25218494)
- [[Coconut Oil co-treated with Cholesterol, Dietary co-treated with Cholic Acid] results in decreased fatty acid homeostasis] which results in increased abundance of Fatty Acids, Nonesterified, in Aorta (PMID 25218494)
- geraniol inhibits the reaction [[[Coconut Oil co-treated with Cholesterol, Dietary co-treated with Cholic Acid] results in decreased fatty acid homeostasis] which results in increased abundance of Fatty Acids, Nonesterified], in Plasma (PMID 25218494, 26004525)
- geraniol inhibits the reaction [[[Coconut Oil co-treated with Cholesterol, Dietary co-treated with Cholic Acid] results in decreased fatty acid homeostasis] which results in increased abundance of Fatty Acids, Nonesterified], in Liver (PMID 25218494)
- geraniol inhibits the reaction [[[Coconut Oil co-treated with Cholesterol, Dietary co-treated with Cholic Acid] results in decreased fatty acid homeostasis] which results in increased abundance of Fatty Acids, Nonesterified], in Heart (PMID 25218494)
- geraniol inhibits the reaction [[[Coconut Oil co-treated with Cholesterol, Dietary co-treated with Cholic Acid] results in decreased fatty acid homeostasis] which results in increased abundance of Fatty Acids, Nonesterified], in Aorta (PMID 25218494)
- [[lard co-treated with Cholesterol, Dietary] affects fatty acid metabolic process] which results in increased secretion of Fatty Acids, Nonesterified, in Serum (PMID 23691094)
- nuciferine inhibits the reaction [[[lard co-treated with Cholesterol, Dietary] affects fatty acid metabolic process] which results in increased secretion of Fatty Acids, Nonesterified], in Serum (PMID 23691094)
